EC 7.1.1.9: cytochrome-c oxidase (BRENDA) (part 13 of 16)

pH optimum:
- 5.5 (phosphate buffer); Starkeya novella [Yamanaka 1980]
- 5.5-6 (glycylglycine/NaOH buffer); Rhodopseudomonas palustris [King 1976]
- 5.6 (electron donor: cytochrome c from Nitrosomonas europaea); Nitrosomonas europaea [Yamazaki 1985]
- 5.6 (oxidation of Candida krusei and Saccharomyces oviformis cytochrome c); Nitrobacter winogradskyi [Yamanaka 1981]
- 5.8 (oxidation of tuna cytochrome c); Nitrobacter winogradskyi [Yamanaka 1981]
- 5.9 (oxidation of horse and cow cytochrome c); Nitrobacter winogradskyi [Yamanaka 1981]
- 6; Bos taurus, Rattus norvegicus [Nicholls 1974, Rascati 1979]
- 6 (electron donor: cytochrome c from Candida krusei); Pseudomonas sp. [Fukumori 1985]
- 6 (oxidation of Magnetospirillum magnetotacticum cytochrome c550); Magnetospirillum magnetotacticum [Tamegai 1994]
- 6 (phosphate buffer); Rhodopseudomonas palustris [King 1976]
- 6 (purified enzyme); Cytobacillus firmus [Kitada 1984]
- 6-6.3; Rattus norvegicus [Höchli 1978]
- 6-6.5; Bos taurus [Lee 1995]
- 6.1 (electron donor: cytochrome c from horse heart and Candida krusei); Nitrosomonas europaea [Yamazaki 1985]
- 6.1 (two-third of optimal activity at pH 5.0 and pH 7.1); Bacillus sp. PS3 [Sone 1982]
- 6.4 (electron donor: cytochrome c from Pseudomonas sp. AM1); Pseudomonas sp. [Fukumori 1985]
- 6.5; Thermus thermophilus [Hon-nami 1980]
- 6.5 (proton translocation); Geobacillus stearothermophilus [De Vrij 1989]
- 6.5 (wild-type, D407A, D407C and D407N mutant enzyme, sharp drop above); Cereibacter sphaeroides [Qian 1997]
- 7 (stopped-flow measurements); Synechocystis sp. [Bernroitner 2009]
- 7-7.5; Ipomoea batatas [Maeshima 1978]
- 7-7.6 (oxidation of {N,NĀ,NĀ,NĀ-tetramethyl-p-phenylenediamine); Methylobacillus flagellatus KT [Strom 2004]
- 7.4 (activity assay); Mytilus edulis, Mus musculus [Breton 2009, Arciello 2010]
- 7.5-8 (presence of reducing agents); Rhodopseudomonas palustris [King 1976]
- 7.5-8.5; Thermus thermophilus [Hon-nami 1984]
- 8 (activity assay); Mus musculus [Bera 2009]
- 8 (oxidation of horse heart cytochrome c); Magnetospirillum magnetotacticum [Tamegai 1994]
- 8.3 (oxidation of ascorbate); Methylobacillus flagellatus KT [Strom 2004]

pH range:
- redox potential of cytochrome a is pH dependent; eukaryota [Chan 1990]
- 5-7.1 (less than 75% of maximal activity above and below); Bacillus sp. PS3 [Sone 1982]
- 5.5-8 (proton translocation); Geobacillus stearothermophilus [De Vrij 1989]
- 6-8; Ipomoea batatas [Maeshima 1978]

Temperature optimum:
- 1 °C (assay at); Myoxocephalus quadricornis, Lycodes mucosus, Myoxocephalus octodecemspinosus, Zoarces americanus [Speers-Roesch 2005]
- 25 °C; Bos taurus [Lee 1995]
- 25 °C (activity assay); Mus musculus [Arciello 2010]
- 25 °C (assay at); Triticum aestivum [Peiffer 1990]
- 40 °C; Bos taurus [Nicholls 1974]
- 6 °C (assay at); Myoxocephalus quadricornis, Lycodes mucosus, Myoxocephalus octodecemspinosus, Zoarces americanus [Speers-Roesch 2005]
- 7.5 °C; Pseudomonas stutzeri [Xie 2014]
- 77 °C; Thermus thermophilus [Hon-nami 1980]

Temperature range:
- 60 °C (up to); Thermus thermophilus [Fee 1986]

pI:
- 4.3 (calculated value); Synechocystis sp. [Bernroitner 2009]
- 5.5 (measured value); Synechocystis sp. [Bernroitner 2009]
- 9.3 (calculated); Arabidopsis thaliana [Rodriguez-Roldan 2006]
- 9.6 (calculated); Homo sapiens [Rodriguez-Roldan 2006]

pH stability:
- 2 (20°C, 2 days, the enzyme retains about 30% residual activity); Streptomyces viridochromogenes [Trubitsina 2015]
- 3 (20°C, 2 days, the enzyme retains about 42% residual activity); Streptomyces viridochromogenes [Trubitsina 2015]
- 4 (20°C, 2 days, the enzyme retains about 65-60% residual activity); Streptomyces viridochromogenes [Trubitsina 2015]
- 5 (20°C, 2 days, the enzyme retains about 65-60% residual activity); Streptomyces viridochromogenes [Trubitsina 2015]
- 5 (irreversible denaturation below, protection by incorporation into proteoliposomes); Bacteria, eukaryota [Cooper 1990]
- 6-10 (20°C, 2 days, the enzyme retains about 70% residual activity); Streptomyces viridochromogenes [Trubitsina 2015]

Thermal stability:
- cold labile; Bacillus sp. PS3 [Fee 1986]
- not cold labile; Thermus thermophilus [Fee 1986]
- 37-61 °C (the half-life of the enzyme at 37°C is 0.4 h, the dissociation of subunit III and/or VIIa is responsible for temperature-induced inactivation of the enzyme at 61°C); Bos taurus [Sedlak 2014]
- 4 °C (12 h: inactivation); Ipomoea batatas [Maeshima 1987]
- 4 °C (instable); Bacillus sp. PS3 [Baines 1984]
- 50 °C (loss of activity above within a few min); Bacillus sp. PS3 [Fee 1986]
- 60 °C (10 min, 100% activity); Thermus thermophilus [Hon-nami 1980]
- 63 °C (10 min, 100% activity); Bacillus sp. PS3 [Sone 1979]
- 70 °C (10 min, 50% activity); Bacillus sp. PS3 [Sone 1979]
- 80 °C (10 min, 76% activity); Thermus thermophilus [Hon-nami 1980]
- 81 °C (inactivation, no protection by phospholipids); Geobacillus stearothermophilus [De Vrij 1989]

Stability:
- depletion of lipids causes inactivation; Bos taurus [Brunori 1987b]
- glycerol: no stabilization during storage; Rhodopseudomonas palustris [King 1976]
- inactivation by centrifugation of pure complex; Ipomoea batatas [Maeshima 1987]
- inactivation by repeated freezing/thawing; Rhodopseudomonas palustris [King 1976]
- LiCl, 5 M, stable; Bacillus sp. PS3 [Sone 1979]
- ultrafiltration causes inactivation; Bacillus subtilis [De Vrij 1986]
- unstable during purification; Triticum aestivum [Peiffer 1990]
- unstable to repeated freezing and thawing; Saccharomyces cerevisiae [Mason 1973]
- urea, 1 M, stable; Bacillus sp. PS3 [Sone 1979]

Storage:
- -20°C, 10 mM Tris-HCl buffer, pH 8.0, 0.5% Tween 20, several months, stable; Nitrosomonas europaea [Yamazaki 1985]
- -60°C, 100 mM phosphate buffer, pH 7.4, 1% Tween 80; Bos taurus [Íblad 1989]
- -70 stable; Ipomoea batatas [Maeshima 1987]
- -70°C; Bos taurus [Yewey 1988]
- -70°C, 50% glycerol or propylene glycol; Saccharomyces cerevisiae [Mason 1973]
- -70°C, concentrated solution; Bos taurus [Einarsdottir 1984]
- -80°C, 20 mM Tris-Cl buffer, pH 7.4, 250 mM sucrose, 2 mM EDTA; Bos taurus [Samavati 2008]
- -80°C, 5 mM Tris-cacodylate buffer, pH 7.6; Dictyostelium discoideum [Bisson 1985]
- -80°C, no severe loss of activity; Helicobacter pylori [Tsukita 1999]
- -80°C, several months; Mus musculus [Hayzoun 2007]
- 0°C, 100 mM, potassium phosphate, pH 7.4, 0.5% Tween 20, 6 d, 40-50% loss of activity; Rattus norvegicus [Höchli 1978]
- 0°C, up to 7 days; Nitrobacter winogradskyi [Yamanaka 1981]
- 20°C, 2 days, pH 6.0-10.0, the enzyme retains about 70% residual activity; Streptomyces viridochromogenes [Trubitsina 2015]
- 4°C, 0.2 M phosphate buffer, 2% cholate, decrease of solubility during long term storage; Bos taurus [Steffens 1976]
- 4°C, solubilized enzyme, several h, liquid N2, several months; Leptolyngbya foveolarum [Häfele 1989]
- liquid N2, 10 mM Tris-HCl buffer, pH 8.0, 0.5% Tween 20; Nitrosomonas europaea, Nitrobacter winogradskyi [Yamazaki 1988]

Organic solvents:
- Ethanol (40% v/v, stable); Bacillus sp. PS3 [Sone 1979]

Crystal structure:
- by sitting drop vapor diffusion method; Cereibacter sphaeroides [Qin 2007]
- hanging-drop vapour-diffusion method, X-ray quality crystals are generated and the structure is solved to a resolution of 2.4 A; Streptomyces viridochromogenes [Trubitsina 2015]
- in complex with CO, NO, and CN-; Bos taurus [Muramoto 2010]
- microbatch method, at pH 7.3 and 5.7, using 3% (w/v) polyethylene glycol 1500 as precipitant; Bos taurus [Luo 2017]
- monomeric bovine cytochrome c oxidase with bound cytochrome c, microbatch method; Bos taurus [Osuda 2016]
- oxidized and reduced structures of monomer with resolutions of 1.85 and 1.95 A, respectively. A hydrogen bond network of water molecules is formed at the entry surface of the proton transfer pathway, in monomeric CcO, whereas this network is altered in dimeric CcO. Phospholipid structures are found with the protein complex, two cardiolipins are found at the interface region of the supercomplex; Bos taurus [Shinzawa-Itoh 2019]
- room temperature, pH 6.8, damage-free structure in the carbon monoxide-bound state at a resolution of 2.3 A. In the femtosecond X-ray crystallography structure, the CO is coordinated to the heme a3 iron atom, with a bent Fe-C-O angle of about 142°. In the synchrotron structure, the Fe-CO bond is cleaved. CO relocates to a new site near CuB, which, in turn, moves closer to the heme a3 iron by about 0.38 Å. Ligand binding to the heme a3 iron in the femtosecond X-ray crystallography structure is associated with an allosteric structural transition; Bos taurus [Ishigami 2017]
- sitting drop vapor diffusion method, using 0.058% (w/v) n-undecyl-alpha-D-maltoside, 0.125% (w/v) decanoylsucrose and 0.018% (w/v) n-dodecyl-alpha-D-maltoside with pentaerythritol ethoxylate 15/04, ammonium formate, and ammonium tartrate; Pseudomonas stutzeri [Buschmann 2014]
- sitting drop vapour diffusion, 200 mM Zn acetate, 100 mM Na acetate, pH 4.5, 19-22% polyethylene glycol 1000, 10 mg/ml enzyme concentration, hexagonal red crystals appear after 3 d at 20°C; Pseudomonas stutzeri [Urbani 2001]
- two-dimensional crystals by insertion of the enzyme into preformed lipid vesicles; Bos taurus [Capaldi 1986]

Cloning:
- cDNAs from both COX19-1 splice variants cloned in the sense and antisense orientations in plasmid pYPGE15, containing a constitutive phosphoglycerate kinase gene promoter and a CYC1 terminator. Expressed in a yeast cox19 null mutant; Arabidopsis thaliana [Attallah 2007]
- COX subunit Vb open reading frame ligated into the pcDNA3.1/V5-His TOPO-TA expression vector and transfected into TOP10 Escherichia coli. Overexpression in HeLa-20 cells; Homo sapiens [Campian 2007]
- expressed in cloned embryos which derive from Danio rerio embryonic nuclei and Gobiocypris rarus enucleated eggs; Gobiocypris rarus [Pei 2007]
- expressed in Escherichia coli BL21(DE3) cells; Streptomyces lividans [Blundell 2013]
- expressed in Escherichia coli DH5alpha cells; Paracoccus denitrificans [Hilbers 2013]
- for the preparation of transcripts the plasmid GC-BS-COXIV-3'-UTR is used; Rattus norvegicus [Cannino 2009]
- overexpressed in DELTAshy1 strain; Saccharomyces cerevisiae [Fontanesi 2008]
- overexpression in Rhodobacter sphaeroides; Cereibacter sphaeroides [Zhen 1998]
- overexpression of wild-type, D407A, D407C and D407N mutant enzyme in Rhodobacter sphaeroides; Cereibacter sphaeroides [Qian 1997]
- overexpression of wild-type, E148Q, D195N, E157Q, D214N, D188Q/E189N, D151Q/E152N, W143F, W143A and Y144A/W145A in Rhodobacter sphaeroides; Cereibacter sphaeroides [Zhen 1999]
- overproduced in Escherichia coli; Streptomyces viridochromogenes [Trubitsina 2015]
- Production of cytochrome c oxidase deficient strains and ANR deficient strain.; Pseudomonas putida [Ugidos 2008]
- recombinant Cox19 expressed in Escherichia coli BL21 (pLysS) as a fusion protein with an 8-residue C-terminal Strep-tag II extension; Saccharomyces cerevisiae [Rigby 2007]
- the soluble CuA domain of subunit II of cytochrome c oxidase is cloned for expression in Escherichia coli cells; Synechocystis sp. [Bernroitner 2009]
- wild-type of soluble CuA domain and its mutants W121Y, DELTAW121 and W121L are expressed in Escherichia coli BL21; Paracoccus versutus [Song 2003]

Purification:
- affinity chromatography on yeast cytochrome c; Cereibacter sphaeroides [Gennis 1982]
- by differential solubilization; Rattus norvegicus [Parihar 2008]
- by gel filtration; Rattus norvegicus, Bos taurus [Helling 2008]
- by size exclusion chromatography; Saccharomyces cerevisiae [Rigby 2007]
- by small-scale immunopurification; Bos taurus [Murray 2007]
- DEAE Toyopearl 650C column chromatography and IMAC column chromatography; Pseudomonas stutzeri [Buschmann 2014]
- DEAE-cellulose, ammonium sulfate; Ipomoea batatas [Maeshima 1987]
- DEAE-cellulose, Sephacryl S-200; Pseudomonas sp. [Fukumori 1985]
- DEAE-cellulose, Sephacryl S-300; Erythrobacter longus [Fukumori 1987]
- DEAE-Toyopearl column chromatography and hydroxyapatite column chromatography; Geobacillus thermodenitrificans [Kabashima 2010]
- DEAE-Toyopearl, Cu2+-immobilized affinity chromatography; Pseudomonas stutzeri [Urbani 2001]
- gel filtration, ammonium sulfate, ion-exchange, affinity chromatography on yeast cytochrome c-Sepharose; Micrococcus luteus [Artzabatov 1987]
- HiTrap Q column chromatography; Bos taurus [Sedlak 2014]
- hydrophobic chromatography, affinity chromatography on horse cytochrome c; Dictyostelium discoideum [Bisson 1985]
- hydroxyapatite S-sepharose; Bacillus subtilis [Henning 1995]
- hydroxyapatite, Sepharose CL-6B; Saccharomyces cerevisiae [Geier 1995]
- large scale; Geobacillus stearothermophilus [De Vrij 1989]
- literature overview; Paracoccus denitrificans, Thermus thermophilus, Starkeya novella, Bacillus sp. PS3 [Ludwig 1980]
- metal affinity column chromatography; Cereibacter sphaeroides [Hiser 2013]
- method 1: cytochrome c affinity chromatography, ion-exchange, method 2: ammonium sulfate, anion exchange, gel filtration; Bacillus subtilis [De Vrij 1986]
- method for subunit III depleted enzyme; Mammalia [Brunori 1987a]
- mitochondria are isolated; Mus musculus [Bera 2009]
- mitochondria are prepared; Mus musculus [Arciello 2010]
- mitochondrial membranes are prepared; Mus musculus [Antequera 2009]
- native four-subunit CcO aa3; Paracoccus denitrificans [Pilet 2007]
- Ni-NTA column chromatography; Cereibacter sphaeroides [Svahn 2014]
- Ni-NTA Sepharose column chromatography and Superdex G75 gel filtration; Streptomyces lividans [Blundell 2013]
- normal and CuA-deficient forms of the enzyme; Nitrosomonas europaea [Numata 1989]
- on Ni-NTA column; Cereibacter sphaeroides [Qin 2007]
- one-subunit enzyme, fully active; Paracoccus denitrificans [Muller 1988]
- partial, Mono Q; Trichormus variabilis [Häfele 1988]
- partially purified; Acidithiobacillus ferrooxidans [Kai 1989]
- partially purified by gel filtration; Mus musculus [Jones 2008]
- poly-L-lysine agarose, TMAE-fractogel, hydroxyapatite; Micrococcus luteus [Heinz 1994]
- polyhistidine-labeled protein purified on a Ni-NTA column; Cereibacter sphaeroides [Cvetkov 2007]
- recombinant enzyme, Ni2+-nitrilotriacetic acid, DEAE-5PW; Cereibacter sphaeroides [Zhen 1998]
- recombinant wild-type, D407A, D407C and D407N mutant enzyme, Ni2+-nitrilotriacetic acid affinity chromatography; Cereibacter sphaeroides [Qian 1997]
- sodium cholate, ammonium sulfate, dispersion in 0.5% Tween 80; Sphyrna lewini, Carcharhinus acronotus [Holm 1996]
- strain MON-1 purified 19.4fold by gel filtration; Acidithiobacillus ferrooxidans [Sugio 2008]
- Strep-Tactin column chromatography; Paracoccus denitrificans [Hilbers 2013]
- sucrose gradient ultracentrifugation; Saccharomyces cerevisiae [Braun 2009]
- sucrose monocaprate, DEAE-Toyopearl; Magnetospirillum magnetotacticum [Tamegai 1994]
- tissue-specific isozymes; Sus scrofa [Kadenbach 1986]
- Triton X-100, ammonium sulfate, DEAE-cellulose, Sephadex G-150; Starkeya novella [Yamanaka 1980]
- Triton X-100, DEAE-cellulose, DEAE-toyopearl, hydroxyapatite, ammonium sulfate; Bacillus sp. PS3 [Sone 1982]
- Triton X-100, DEAE-cellulose, Sephacryl S-300; Nitrosomonas europaea [Yamazaki 1985]
- Triton X-100, DEAE-cellulose, Sephadex G-150; Nitrobacter winogradskyi [Yamanaka 1981]
- Triton X-100, DEAE-Sepharose, hydroxyapatite, Sephadex G-200; Cytobacillus firmus [Kitada 1984]
- Triton X-100, Q-Sepharose, chelating Sepharose, gel filtration; Helicobacter pylori [Tsukita 1999]
- Triton X-114, DEAE-sephacel, ammonium sulfate; Rattus norvegicus [Kadenbach 1986]
- wild-type of soluble CuA domain and its mutants W121Y, DELTAW121 and W121L, expressed in Escherichia coli; Paracoccus versutus [Song 2003]

References:
[Maeshima 1987] Maeshima, M.; Hattori, T.; Asahi, T. Purification of complexes II and IV from plant mitochondria (1987), Methods Enzymol., 148, 491-501.
[Chan 1990] Chan, S.I.; Li, P.M. Cytochrome c oxidase: understanding natures design of a proton pump (1990), Biochemistry, 29, 1-12.
[Brunori 1987a] Brunori, M.; Antonini, G.; Malatesta, F.; Sarti, P.; Wilson, M.T. Cytochrome-c oxidase. Subunit structure and proton pumping (1987), Eur. J. Biochem., 169, 1-8.
[Ludwig 1980] Ludwig, B. Heme aa3-type cytochrome c oxidases from bacteria (1980), Biochim. Biophys. Acta, 594, 177-189.
[Nicholls 1974] Nicholls, P.; Chance, B. Cytochrome c oxidase (1974), Mol. Mech. Oxygen Activ. (Hayaishi, O., ed.) Academic Press, New York, , 479-534.
[Peiffer 1990] Peiffer, W.E.; Ingle, R.T.; Ferguson-Miller, S. Structurally unique plant cytochrome c oxidase isolated from wheat germ, a rich source of plant mitochondrial enzymes (1990), Biochemistry, 29, 8696-8701.
[Cooper 1990] Cooper, C.E. The steady-state kinetics of cytochrome c oxidation by cytochrome oxidase (1990), Biochim. Biophys. Acta, 1017, 187-203.
[Íblad 1989] Íblad, M.; Selin, E.; Malmström, B.; Strid, L.; Aasa, R.; Malmström, B.G. Analytical characterization of cytochrome oxidase preparations with regard to metal and phospholipid contents, peptide composition and catalytic activity (1989), Biochim. Biophys. Acta, 975, 267-270.
[Häfele 1989] Häfele, U.; Scherer, S.; Böger, P. Cytochrome c oxidase of the cyanobacterium Phormidium foveolarum (1989), Z. Naturforsch. C, 44, 378-383.
[Kai 1989] Kai, M.; Yano, T.; Fukumori, Y.; Yamanaka, T. Cytochrome oxidase of an acidophilic iron-oxidizing bacterium, Thiobacillus ferrooxidans, functions at pH 3.5 (1989), Biochem. Biophys. Res. Commun., 160, 839-843.
[Numata 1989] Numata, M.; Yamazaki, T.; Fukumori, Y.; Yamanaka, T. Some properties of Nitrosomonas europaea cytochrome c oxidase (aa3-type) which lacks CuA (1989), J. Biochem., 105, 245-248.
[De Vrij 1989] De Vrij, W.; Heyne, R.I.; Konings, W.N. Characterization and application of a thermostable primary transport system: cytochrome c oxidase from Bacillus stearothermophilus (1989), Eur. J. Biochem., 178, 763-770.
[Häfele 1988] Häfele, U.; Scherer, S.; Böger, P. Cytochrome aa3 from heterocysts of the cyanobacterium Anabaena variabilis: isolation and spectral characterization (1988), Biochim. Biophys. Acta, 934, 186-190.
[Fee 1986] Fee, J.A.; Kuila, D.; Mather, M.W.; Yoshida, T. Respiratory proteins from extremely thermophilic, aerobic bacteria (1986), Biochim. Biophys. Acta, 853, 153-185.
[Einarsdottir 1984] Einarsdottir, O.; Caughey, W.S. Zinc is a constituent of bovine heart cytochrome c oxidase preparations (1984), Biochem. Biophys. Res. Commun., 124, 836-842.
[Muller 1988] Muller, M.; Schläpfer, B.; Azzi, A. Preparation of a one-subunit cytochrome oxidase from Paracoccus denitrificans: spectral analysis and enzymatic activity (1988), Biochemistry, 27, 7546-7551.
[Yamazaki 1988] Yamazaki, T.; Fukumori, Y.; Yamanaka, T. Catalytic properties of cytochrome c oxidase purified from Nitrosomonas europaea (1988), J. Biochem., 103, 499-503.
[Fukumori 1987] Fukumori, Y.; Watanabe, K.; Yamanaka, T. Cytochrome aa3 from the aerobic photoheterotroph Erythrobacter longus: purification, and enzymatic and molecular features (1987), J. Biochem., 102, 777-784.
[Yewey 1988] Yewey, G.L.; Caughey, W.S. Metals of bovine heart cytochrome c oxidase (1988), Ann. N. Y. Acad. Sci., 550, 22-32.
[Brunori 1987b] Brunori, M.; Antonini, G.; Malatesta, F.; Sarti, P.; Wilson, M.T. Structure and function of cytochrome oxidase: a second look (1987), Adv. Inorg. Biochem., 7, 93-154.
[Artzabatov 1987] Artzabatov, V.; Muller, M.; Azzi, A. Isolation and partial characterization of the cytochrome c oxidase of Micrococcus luteus (lysodeikticus) (1987), Arch. Biochem. Biophys., 257, 476-480.
[De Vrij 1986] De Vrij, W.; Poolman, B.; Konings, W.N.; Azzi, A. Purification, enzymatic properties, and reconstitution of cytochrome-c oxidase from Bacillus subtilis (1986), Methods Enzymol., 126, 159-173.
[Kadenbach 1986] Kadenbach, B.; Stroh, A.; Ungibauer, M.; Kuhn-Nentwig, L.; Buge, U.; Jarausch, J. Isozymes of cytochrome-c oxidase: characterization and isolation from different tissues (1986), Methods Enzymol., 126, 32-45.
[Capaldi 1986] Capaldi, R.; Zhang, Y.Z. Structure of beef heart cytochrome-c oxidase obtained by combining studies of two-dimensional crystals with biochemical experiments (1986), Methods Enzymol., 126, 22-31.
[Yamazaki 1985] Yamazaki, T.; Fukumori, Y.; Yamanaka, T. Cytochrome a1 of Nitrosomonas europaea resemble aa3-type cytochrome c oxidase in many respects (1985), Biochim. Biophys. Acta, 810, 174-183.
[Bisson 1985] Bisson, R.; Schiavo, G.; Papini, E. Cytochrome c oxidase from the slime mold Dictyostelium discoideum: purification and characterization (1985), Biochemistry, 24, 7845-7852.
[Fukumori 1985] Fukumori, Y.; Nakayama, K.; Yamanaka, T. Cytochrome c oxidase of Pseudomonas AM 1: purification, and molecular and enzymatic properties (1985), J. Biochem., 98, 493-499.
[Baines 1984] Baines, B.; Hubbard, J.A.M.; Poole, R.K. Purification and partial characterization of two cytochrome oxidases (caa3 and o) from the thermophilic bacterium PS3 (1984), Biochim. Biophys. Acta, 766, 438-445.
[Kitada 1984] Kitada, M.; Krulwich, T.A. Purification and characterization of the cytochrome oxidase from alkalophilic Bacillus firmus RAB (1984), J. Bacteriol., 158, 963-966.
[Hon-nami 1984] Hon-nami, K.; Oshima, T. Purification and characterization of cytochrome c oxidase from Thermus thermophilus HB8 (1984), Biochemistry, 23, 454-460.
[Sone 1982] Sone, N.; Yanagita, Y. A cytochrome aa3-type terminal oxidase of a thermophilic bacterium. Purification, properties and proton pumping (1982), Biochim. Biophys. Acta, 682, 216-226.
[Gennis 1982] Gennis, R.B.; Casey, R.P.; Azzi, A.; Ludwig, B. Purification and characterization of the cytochrome c oxidase from Rhodopseudomonas sphaeroides (1982), Eur. J. Biochem., 125, 189-195.
[Yamanaka 1981] Yamanaka, T.; Kamita, Y.; Fukumori, Y. Molecular and enzymatic properties of cytochrome aa3-type terminal oxidase derived from Nitrobacter agilis (1981), J. Biochem., 89, 265-273.
[Yamanaka 1980] Yamanaka, T.; Fujii, K. Cytochrome a-type terminal oxidase derived from Thiobacillus novellus. Molecular and enzymatic properties (1980), Biochim. Biophys. Acta, 591, 53-62.
[Hon-nami 1980] Hon-nami, K.; Oshima, T. Cytochrome oxidase from an extreme thermophile. Thermus thermophilus HB8 (1980), Biochem. Biophys. Res. Commun., 92, 1023-1029.
[Sone 1979] Sone, N.; Ohyana, T.; Kagawa, Y. Thermostable single-band cytochrome oxidase (1979), FEBS Lett., 106, 39-42.
[Rascati 1979] Rascati, R.J.; Parsons, P. Purification and characterization of cytochrome c oxidase from rat liver mitochondria (1979), J. Biol. Chem., 254, 1586-1593.
[Höchli 1978] Höchli, L.; Hackenbrock, C.R. Cytochrome c oxidase from rat liver mitochondria: purification and characterization (1978), Biochemistry, 17, 3712-3719.
[Maeshima 1978] Maeshima, M.; Asahi, T. Purification and characterization of sweet potato cytochrome c oxidase (1978), Arch. Biochem. Biophys., 187, 423-430.
[King 1976] King, M.T.; Drews, G. Isolation and partial characterization of the cytochrome oxidase from Rhodopseudomonas palustris (1976), Eur. J. Biochem., 68, 5-12.
[Steffens 1976] Steffens, G.; Buse, G. Studies on cytochrome c oxidase. I. Purification and characterization of bovine myocardial enzyme and identification of peptide chains in the complex (1976), Hoppe-Seyler's Z. Physiol. Chem., 357, 1125-1137.
[Mason 1973] Mason, T.L.; Poyton, R.O.; Wharton, D.C.; Schatz, G. Cytochrome c oxidase from bakers yeast. I. Isolation and properties (1973), J. Biol. Chem., 248, 1346-1354.
[Heinz 1994] Heinz, G.; Dose, K.; Nawroth, T. Purification of a cytochrome aa3 terminal oxidase from protoplast membrane vesicles of Micrococcus luteus (1994), FEMS Microbiol. Lett., 124, 173-178.
[Henning 1995] Henning, W.; Vo, L.; Albanese, J.; Hill, B.C. High-yield purification of cytochrome aa3 and cytochrome caa3 oxidases from Bacillus subtilis plasma membranes (1995), Biochem. J., 309, 279-283.
[Tamegai 1994] Tamegai, H.; Fukumori, Y. Purification, and some molecular and enzymic features of a novel ccb-type cytochrome c oxidase from a microaerobic denitrifier, Magnetospirillum magnetotacticum (1994), FEBS Lett., 347, 22-26.
[Geier 1995] Geier, B.M.; Schagger, H.; Ortwein, C.; Link, T.A.; Hagen, W.R.; Brandt, U.; Von Jagow, G. Kinetic properties and ligand binding of the eleven-subunit cytochrome-c oxidase from Saccharomyces cerevisiae isolated with a novel large-scale purification method (1995), Eur. J. Biochem., 227, 296-302.
[Lee 1995] Lee, J.Y.; Lee, S.J. Enzymic properties of cytochrome oxidase from bovine heart and rat tissues (1995), J. Biochem. Mol. Biol., 28, 254-260.
[Zhen 1998] Zhen, Y.; Qian, J.; Follmann, K.; Hayward, T.; Nilsson, T.; Dahn, M.; Hilmi, Y.; Hamer, A.G.; Hosler, J.P.; Ferguson-Miller, S. Overexpression and purification of cytochrome c oxidase from Rhodobacter sphaeroides (1998), Protein Expr. Purif., 13, 326-336.
[Holm 1996] Holm, D.E.; Godette, G.; Bonaventura, C.; Bonaventura, J.; Boatright, M.D.; Pearce, L.L.; Peterson, J. A carbon monoxide irreducible form of cytochrome c oxidase and other unusual properties of the "monomeric" shark enzyme (1996), Comp. Biochem. Physiol. B, 114, 345-352.
[Qian 1997] Qian, J.; Shi, W.; Pressler, M.; Hoganson, C.; Mills, D.; Babcock, G.T.; Ferguson-Miller, S. Aspartate-407 in Rhodobacter sphaeroides cytochrome c oxidase is not required for proton pumping or manganese binding (1997), Biochemistry, 36, 2539-2543.
[Tsukita 1999] Tsukita, S.; Koyanagi, S.; Nagata, K.; Koizuka, H.; Akashi, H.; Shimoyama, T.; Tamura, T.; Sone, N. Characterization of a cb-type cytochrome c oxidase from Helicobacter pylori (1999), J. Biochem., 125, 194-201.
[Zhen 1999] Zhen, Y.; Hoganson, C.W.; Babcock, G.T.; Ferguson-Miller, S. Definition of the interaction domain for cytochrome c on cytochrome c oxidase. I. Biochemical, spectral, and kinetic characterization of surface mutants in subunit ii of Rhodobacter sphaeroides cytochrome aa(3) (1999), J. Biol. Chem., 274, 38032-38041.
[Urbani 2001] Urbani, A.; Gemeinhardt, S.; Warne, A.; Saraste, M. Properties of the detergent solubilised cytochrome c oxidase (cytochrome cbb(3)) purified from Pseudomonas stutzeri (2001), FEBS Lett., 508, 29-35.
[Strom 2004] Strom, E.V.; Dinarieva, T.Y.; Netrusov, A.I. The cytochrome cbo from the obligate methylotroph Methylobacillus flagellatus KT is a cytochrome c oxidase (2004), Microbiology, 73, 124-128.
[Song 2003] Song, A.X.; Li, L.Z.; Yu, T.; Chen, S.M.; Huang, Z.X. Role of tryptophan 121 in the soluble CuA domain of cytochrome c oxidase: structure and electron transfer studies (2003), Protein Eng., 16, 435-441.
[Rodriguez-Roldan 2006] Rodriguez-Roldan, V.; Garcia-Heredia, J.M.; Navarro, J.A.; Hervas, M.; De la Cerda, B.; Molina-Heredia, F.P.; De la Rosa, M.A. A comparative kinetic analysis of the reactivity of plant, horse, and human respiratory cytochrome c towards cytochrome c oxidase (2006), Biochem. Biophys. Res. Commun., 346, 1108-1113.
[Speers-Roesch 2005] Speers-Roesch, B.; Ballantyne, J.S. Activities of antioxidant enzymes and cytochrome c oxidase in liver of Arctic and temperate teleosts (2005), Comp. Biochem. Physiol. A, 140, 487-494.
[Campian 2007] Campian, J.L.; Gao, X.; Qian, M.; Eaton, J.W. Cytochrome C oxidase activity and oxygen tolerance (2007), J. Biol. Chem., 282, 12430-12438.
[Qin 2007] Qin, L.; Mills, D.A.; Hiser, C.; Murphree, A.; Garavito, R.M.; Ferguson-Miller, S.; Hosler, J. Crystallographic location and mutational analysis of Zn and Cd inhibitory sites and role of lipidic carboxylates in rescuing proton path mutants in cytochrome c oxidase (2007), Biochemistry, 46, 6239-6248.
[Pilet 2007] Pilet, E.; Nitschke, W.; Liebl, U.; Vos, M.H. Accommodation of NO in the active site of mammalian and bacterial cytochrome c oxidase aa3 (2007), Biochim. Biophys. Acta, 1767, 387-392.
[Sugio 2008] Sugio, T.; Fujii, M.; Ninomiya, Y.; Kanao, T.; Negishi, A.; Takeuchi, F. Reduction of Hg2+ with reduced mammalian cytochrome c by cytochrome c oxidase purified from a mercury-resistant acidithiobacillus ferrooxidans strain, MON-1 (2008), Biosci. Biotechnol. Biochem., 72, 1756-1763.
[Murray 2007] Murray, J.; Schilling, B.; Row, R.H.; Yoo, C.B.; Gibson, B.W.; Marusich, M.F.; Capaldi, R.A. Small-scale immunopurification of cytochrome c oxidase for a high-throughput multiplexing analysis of enzyme activity and amount (2007), Biotechnol. Appl. Biochem., 48, 167-178.
[Pei 2007] Pei, D.S.; Sun, Y.H.; Chen, S.P.; Wang, Y.P.; Zhu, Z.Y. Cloning and characterization of cytochrome c oxidase subunit I (COXI) in Gobiocypris rarus (2007), DNA Seq., 18, 1-8.
[Ugidos 2008] Ugidos, A.; Morales, G.; Rial, E.; Williams, H.D.; Rojo, F. The coordinate regulation of multiple terminal oxidases by the Pseudomonas putida ANR global regulator (2008), Environ. Microbiol., 10, 1690-1702.
[Fontanesi 2008] Fontanesi, F.; Jin, C.; Tzagoloff, A.; Barrientos, A. Transcriptional activators HAP/NF-Y rescue a cytochrome c oxidase defect in yeast and human cells (2008), Hum. Mol. Genet., 17, 775-788.
[Parihar 2008] Parihar, A.; Vaccaro, P.; Ghafourifar, P. Nitric oxide irreversibly inhibits cytochrome oxidase at low oxygen concentrations: evidence for inverse oxygen concentration-dependent peroxynitrite formation (2008), IUBMB Life, 60, 64-67.
[Rigby 2007] Rigby, K.; Zhang, L.; Cobine, P.A.; George, G.N.; Winge, D.R. characterization of the cytochrome c oxidase assembly factor Cox19 of Saccharomyces cerevisiae (2007), J. Biol. Chem., 282, 10233-10242.
[Samavati 2008] Samavati, L.; Lee, I.; Mathes, I.; Lottspeich, F.; Huettemann, M. Tumor necrosis factor alpha inhibits oxidative phosphorylation through tyrosine phosphorylation at subunit I of cytochrome c oxidase (2008), J. Biol. Chem., 283, 21134-21144.
[Helling 2008] Helling, S.; Vogt, S.; Rhiel, A.; Ramzan, R.; Wen, L.; Marcus, K.; Kadenbach, B. Phosphorylation and kinetics of mammalian cytochrome c oxidase (2008), Mol. Cell. Proteomics, 7, 1714-1724.
[Jones 2008] Jones, F.S.; Jing, J.; Stonehouse, A.H.; Stevens, A.; Edelman, G.M. Caffeine stimulates cytochrome oxidase expression and activity in the striatum in a sexually dimorphic manner (2008), Mol. Pharmacol., 74, 673-684.
[Hayzoun 2007] Hayzoun, K.; Lalonde, R.; Mariani, J.; Strazielle, C. Regional variations of cytochrome oxidase activity in the central auditory system of Relnrl-Orl (reeler) mutant mice (2007), Neurosci. Res., 58, 378-385.
[Attallah 2007] Attallah, C.V.; Welchen, E.; Pujol, C.; Bonnard, G.; Gonzalez, D.H. Characterization of Arabidopsis thaliana genes encoding functional homologues of the yeast metal chaperone Cox19p, involved in cytochrome c oxidase biogenesis (2007), Plant Mol. Biol., 65, 343-355.
[Cvetkov 2007] Cvetkov, T.L.; Prochaska, L.J. Biophysical and biochemical characterization of reconstituted and purified Rhodobacter sphaeroides cytochrome c oxidase in phospholipid vesicles sheds insight into its functional oligomeric structure (2007), Protein Expr. Purif., 56, 189-196.
[Bernroitner 2009] Bernroitner, M.; Tangl, D.; Lucini, C.; Furtmueller, P.G.; Peschek, G.A.; Obinger, C. Cyanobacterial cytochrome c(M): probing its role as electron donor for Cu(A) of cytochrome c oxidase (2009), Biochim. Biophys. Acta, 1787, 135-143.
[Bera 2009] Bera, S.; Ray, M. The transcriptional cascade associated with creatine kinase down-regulation and mitochondrial biogenesis in mice sarcoma (2009), Cell. Mol. Biol. Lett., 14, 481-496.
[Breton 2009] Breton, S.; Stewart, D.T.; Blier, P.U. Role-reversal of gender-associated mitochondrial DNA affects mitochondrial function in Mytilus edulis (Bivalvia: Mytilidae) (2009), J. Exp. Zool. B Mol. Dev. Evol., 312, 108-117.
[Arciello 2010] Arciello, M.; Capo, C.R.; Cozzolino, M.; Ferri, A.; Nencini, M.; Carri, M.T.; Rossi, L. Inactivation of cytochrome c oxidase by mutant SOD1s in mouse motoneuronal NSC-34 cells is independent from copper availability but is because of nitric oxide (2010), J. Neurochem., 112, 183-192.
[Braun 2009] Braun, H.P.; Sunderhaus, S.; Boekema, E.J.; Kouril, R. Chapter 10 purification of the cytochrome C reductase/cytochrome C oxidase super complex of yeast mitochondria (2009), Methods Enzymol., 456, 183-190.
[Cannino 2009] Cannino, G.; Ferruggia, E.; Rinaldi, A.M. Proteins participating to the post-transcriptional regulation of the mitochondrial cytochrome c oxidase subunit IV via elements located in the 3UTR (2009), Mitochondrion, 9, 471-480.
[Antequera 2009] Antequera, D.; Vargas, T.; Ugalde, C.; Spuch, C.; Molina, J.A.; Ferrer, I.; Bermejo-Pareja, F.; Carro, E. Cytoplasmic gelsolin increases mitochondrial activity and reduces Abeta burden in a mouse model of Alzheimers disease (2009), Neurobiol. Dis., 36, 42-50.
[Kabashima 2010] Kabashima, Y.; Ueda, N.; Sone, N.; Sakamoto, J. Mutation analysis of the interaction of B-type cytochrome c oxidase with its natural substrate cytochrome c-551 (2010), J. Biosci. Bioeng., 109, 325-330.
[Muramoto 2010] Muramoto, K.; Ohta, K.; Shinzawa-Itoh, K.; Kanda, K.; Taniguchi, M.; Nabekura, H.; Yamashita, E.; Tsukihara, T.; Yoshikawa, S. Bovine cytochrome c oxidase structures enable O2 reduction with minimization of reactive oxygens and provide a proton-pumping gate (2010), Proc. Natl. Acad. Sci. USA, 107, 7740-7745.
[Luo 2017] Luo, F.; Shinzawa-Itoh, K.; Hagimoto, K.; Shimada, A.; Shimada, S.; Yamashita, E.; Yoshikawa, S.; Tsukihara, T. Structure of bovine cytochrome c oxidase crystallized at a neutral pH using a fluorinated detergent (2017), Acta Crystallogr. Sect. F, 73, 416-422 .
[Hiser 2013] Hiser, C.; Buhrow, L.; Liu, J.; Kuhn, L.; Ferguson-Miller, S. A conserved amphipathic ligand binding region influences K-path-dependent activity of cytochrome C oxidase (2013), Biochemistry, 52, 1385-1396 .
[Hilbers 2013] Hilbers, F.; Von Der Hocht, I.; Ludwig, B.; Michel, H. True wild type and recombinant wild type cytochrome c oxidase from Paracoccus denitrificans show a 20-fold difference in their catalase activity (2013), Biochim. Biophys. Acta, 1827, 319-327 .
[Trubitsina 2015] Trubitsina, L.I.; Tishchenko, S.V.; Gabdulkhakov, A.G.; Lisov, A.V.; Zakharova, M.V.; Leontievsky, A.A. Structural and functional characterization of two-domain laccase from Streptomyces viridochromogenes (2015), Biochimie, 112, 151-159 .
[Sedlak 2014] Sedlak, E.; Varhac, R.; Musatov, A.; Robinson, N.C. The kinetic stability of cytochrome C oxidase effect of bound phospholipid and dimerization (2014), Biophys. J., 107, 2941-2949 .
[Xie 2014] Xie, H.; Buschmann, S.; Langer, J.D.; Ludwig, B.; Michel, H. Biochemical and biophysical characterization of the two isoforms of cbb3-type cytochrome c oxidase from Pseudomonas stutzeri (2014), J. Bacteriol., 196, 472-482 .
[Svahn 2014] Svahn, E.; Faxen, K.; Gennis, R.B.; Brzezinski, P. Proton pumping by an inactive structural variant of cytochrome c oxidase (2014), J. Inorg. Biochem., 140, 6-11 .
[Osuda 2016] Osuda, Y.; Shinzawa-Itoh, K.; Tani, K.; Maeda, S.; Yoshikawa, S.; Tsukihara, T.; Gerle, C. Two-dimensional crystallization of monomeric bovine cytochrome c oxidase with bound cytochrome c in reconstituted lipid membranes (2016), Microscopy, 65, 263-267 .
[Blundell 2013] Blundell, K.L.; Wilson, M.T.; Svistunenko, D.A.; Vijgenboom, E.; Worrall, J.A. Morphological development and cytochrome c oxidase activity in Streptomyces lividans are dependent on the action of a copper bound Sco protein (2013), Open Biology, 3, 120163 .
[Buschmann 2014] Buschmann, S.; Richers, S.; Ermler, U.; Michel, H. A decade of crystallization drops crystallization of the cbb3 cytochrome c oxidase from Pseudomonas stutzeri (2014), Protein Sci., 23, 411-422 .
[Ishigami 2017] Ishigami, I.; Zatsepin, N.A.; Hikita, M.; Conrad, C.E.; Nelson, G.; Coe, J.D.; Basu, S.; Grant, T.D.; Seaberg, M.H.; Sierra, R.G.; Hunter, M.S.; Fromme, P.; Fromme, R.; Yeh, S.R.; Rousseau, D.L. Crystal structure of CO-bound cytochrome c oxidase determined by serial femtosecond X-ray crystallography at room temperature (2017), Proc. Natl. Acad. Sci. USA, 114, 8011-8016 .
[Shinzawa-Itoh 2019] Shinzawa-Itoh, K.; Sugimura, T.; Misaki, T.; Tadehara, Y.; Yamamoto, S.; Hanada, M.; Yano, N.; Nakagawa, T.; Uene, S.; Yamada, T.; Aoyama, H.; Yamashita, E.; Tsukihara, T.; Yoshikawa, S.; Muramoto, K. Monomeric structure of an active form of bovine cytochrome c oxidase (2019), Proc. Natl. Acad. Sci. USA, 116, 19945-19951 .